tetramethylthiourea
Mus musculus, Comparative Toxicogenomics Database, MeSH C019107

Tetramethylthiourea results in decreased expression of mRNA:
- Ccl2, Ccl5 (PMID 11128050)

Interactions in context:
- tetramethylthiourea inhibits the reaction [Reactive Oxygen Species results in increased expression of CCL5 mRNA] (PMID 10495789)
- tetramethylthiourea inhibits the reaction [TNF protein results in increased expression of CCL5 mRNA] (PMID 10495789)
- tetramethylthiourea inhibits the reaction [Asbestos results in increased expression of FOSL1 mRNA] (PMID 11280724)
- tetramethylthiourea inhibits the reaction [Reactive Oxygen Species results in increased expression of ICAM1 mRNA] (PMID 10495789)
- tetramethylthiourea inhibits the reaction [TNF protein results in increased expression of ICAM1 mRNA] (PMID 10495789)
